Protein lin-7 homolog C (gene LIN7C, UniProt Q9NUP9, HMDBP07777, locus 11p14); also called Lin-7C, MALS-3, Mammalian lin-seven protein 3, Veli-3, Vertebrate lin-7 homolog 3

Organism: Homo sapiens
Location: Cell membrane; Peripheral membrane protein; Peripheral membrane protein; Peripheral membrane protein; Basolateral cell membrane; Cell junction; Cell junction; Cell junction; Cell junction; synapse; synapse; tight junction; postsynaptic cell membrane; postsynaptic density; synaptosome
General function: Involved in protein binding
Specific function: Plays a role in establishing and maintaining the asymmetric distribution of channels and receptors at the plasma membrane of polarized cells. Forms membrane-associated multiprotein complexes that may regulate delivery and recycling of proteins to the correct membrane domains. The tripartite complex composed of LIN7 (LIN7A, LIN7B or LIN7C), CASK and APBA1 may have the potential to couple synaptic vesicle exocytosis to cell adhesion in brain. Ensures the proper localization of GRIN2B (subunit 2B of the NMDA receptor) to neuronal postsynaptic density and may function in localizing synaptic vesicles at synapses where it is recruited by beta-catenin and cadherin. Required to localize Kir2 channels, GABA transporter (SLC6A12) and EGFR/ERBB1, ERBB2, ERBB3 and ERBB4 to the basolateral membrane of epithelial cells
Domains: PDZ (PF00595), L27 (PF02828)

Associated metabolites
Calcium

Gene Ontology
Function: binding; protein binding

References
PMID 14702039, PMID 15489334, PMID 19413330, PMID 12967566, PMID 17237226